Data on one enzyme class from the literature (BRENDA)
Reaction: 1-alkyl-2-acetyl-sn-glycero-3-phosphocholine + 1-organyl-2-lyso-sn-glycero-3-phospholipid = 1-alkyl-2-lyso-sn-glycero-3-phosphocholine + 1-organyl-2-acetyl-sn-glycero-3-phospholipid
Natural substrates and products in Homo sapiens: the enzyme may participate in the biosynthesis of ethanolamine plasmalogen and acyl analogs of platelet-activating factor, in vivo, finetuning of platelet-activating factor biological responses and cross-talk between de novo and remodeling pathways of platelet biosynthesis [Lee 1992]; the enzyme transfers short-chain fatty acids from platelet-activating factor PAF and its close ether- and ester-linked analogues to ether/ester-linked lysophospholipids, enzyme activity distribution within different LDL-subfactions, overview [Tsoukatos 2001]
Substrates and products in Homo sapiens: 1-Alkyl-2-acetyl-sn-glycero-3-phosphocholine + acyllyso-sn-glycero-3-phosphate -> ? [Lee 1992]; 1-Alkyl-2-acetyl-sn-glycero-3-phosphocholine + acyllyso-sn-glycero-3-phosphoinositol -> ? [Lee 1992]; 1-Alkyl-2-acetyl-sn-glycero-3-phosphocholine + acyllyso-sn-glycero-3-phosphoserine -> ? [Lee 1992]; 1-Alkyl-2-acetyl-sn-glycero-3-phosphocholine + alkyllyso-sn-glycero-3-phosphate -> ? [Lee 1992]; 1-Alkyl-2-acetyl-sn-glycero-3-phosphocholine + cis-9-octadecen-1-ol -> ? [Lee 1992]; 1-Alkyl-2-acetyl-sn-glycero-3-phosphocholine + lysoplasmalogen -> 1-Alk-1-enyl-2-acetyl-sn-glycero-3-phosphoethanolamine + ? (1-alkyl-2-acetyl-sn-glycero-3-phosphocholine is platelet-activating factor) [Lee 1992]; 1-Alkyl-2-acetyl-sn-glycero-3-phosphocholine + radyllyso-sn-glycero-3-phosphocholine -> ? [Lee 1992]; 1-Alkyl-2-acetyl-sn-glycero-3-phosphocholine + radyllyso-sn-glycero-3-phosphoethanolamine -> ? [Lee 1992]; Hexadecyl-acetyl-sn-glycero-3-phosphocholine + alk-1-enyllyso-sn-glycero-phosphoethanolamine -> ? [Lee 1992]; 1-acyl-sn-glycero-3-phosphocholine + 1-organyl-2-lyso-sn-glycero-3-phospholipid -> 1-organyl-sn-glycero-3-phosphocholine + 1-acyl-2-lyso-sn-glycero-3-phospholipid (1-acyl-sn-glycero-3-phosphocholine is termed lyso-PC) [Tsoukatos 2001]; 1-hexadecanoyl-sn-glycero-3-phosphocholine + 1-organyl-2-lyso-sn-glycero-3-phospholipid -> 1-organyl-sn-glycero-3-phosphocholine + 1-O-hexadecanoyl-2-lyso-sn-glycero-3-phospholipid (1-hexadecanoyl-sn-glycero-3-phosphocholine is termed C16:0 lyso-PC) [Tsoukatos 2001]; 1-O-alkyl-sn-glycero-3-phosphocholine + 1-organyl-2-lyso-sn-glycero-3-phospholipid -> 1-organyl-sn-glycero-3-phosphocholine + 1-O-alkyl-2-lyso-sn-glycero-3-phospholipid (1-O-alkyl-sn-glycero-3-phosphocholine is termed lyso-PAF, artificial substrate) [Tsoukatos 2001]; 1-O-hexadecyl-2-acetyl-sn-glycero-3-phosphocholine + 1-organyl-2-lyso-sn-glycero-3-phospholipid -> 1-organyl-sn-glycero-3-phosphocholine + 1-O-hexadecyl-2-lyso-sn-glycero-3-phospholipid (1-O-hexadecyl-2-acetyl-sn-glycero-3-phosphocholine is termed C16:0 lyso-PAF) [Tsoukatos 2001]; the enzyme also has a platelet-activating factor acetylhydrolase activity [Tsoukatos 2001]; 1-alkyl-2-acetyl-sn-glycero-3-phosphocholine + lyso-phosphatidylcholine -> ? [Tsoukatos 2008]
Metals and ions in Homo sapiens: Cu2+ (enzyme activities are decreased upon oxidation of LDL with Cu2+) [Tsoukatos 2001]
Inhibitors (-) in Homo sapiens: Mepacrine [Lee 1992]; p-bromophenacyl bromide [Lee 1992]; 4-(2-aminoethyl)benzene-sulfonyl fluoride (i.e. Pefabloc, complete inhibition of both enzyme activities at 0.05 mM) [Tsoukatos 2001]; diisopropylfluorophosphate (complete inhibition of both enzyme activities at 20 mM) [Tsoukatos 2001]; ether/ester-linked lysophospholipids (competitive) [Tsoukatos 2001]
KM in Homo sapiens: 0.012 mM for Hexadecyl-acetyl-sn-glycero-3-phosphocholine [Lee 1992]; 0.1064 mM for alk-1-enyllyso-sn-glycero-phosphoethanolamine [Lee 1992]
Specific activity in Homo sapiens: activities of different LDL subfractions [Tsoukatos 2001]; 0.0000008 µmol/min/mg (transacetylase activity of mammary artery) [Tsoukatos 2008]; 0.0000033 µmol/min/mg (transacetylase activity in aorta) [Tsoukatos 2008]
Function in Homo sapiens: physiological function (lyso- platelet-activating factor accumulation and an increase in platelet-activating factor bioactivity is observed in the aorta of some patients. In atherogenic aortas, an imbalance between PAF-AH and transacetylase activity, as well as lyso-platelet-activating factor accumulation, may lead to unregulated platelet-activating factor formation and to progression of atherosclerosis) [Tsoukatos 2008]
Expression in Homo sapiens: up-regulated (enzyme activity is increased in the supplement group (receive Aloe gel, grape juice, Polygonum cuspidatum extract as well as vitamins) at 4 and 8 weeks compared with baseline levels) [Gavriil 2019]
Localisation in Homo sapiens: membrane [Lee 1992]; LDL particle (isolated from human plasma, different subfractions) [Tsoukatos 2001]
Source tissue in Homo sapiens: HL-60 cell [Lee 1992]; pulmonary artery endothelial cell [Lee 1992]; commercial preparation (purified recombinant enzyme) [Tsoukatos 2001]; aorta (immunohistochemistry shows PAF-AH expression in the intima and in the media of the aorta) [Tsoukatos 2008]; artery (detected by immunohistochemistry in the media of mammary arteries) [Tsoukatos 2008]; leukocyte [Gavriil 2019]
pH optimum in Homo sapiens: 7.4 [Lee 1992]; 7.4 (assay at) [Tsoukatos 2001, Tsoukatos 2008]
Temperature optimum in Homo sapiens: 37 °C (assay at) [Tsoukatos 2001, Tsoukatos 2008]
Temperature range in Homo sapiens: 15-24 °C (active between 15°C and 24°C) [Lee 1992]
Thermal stability in Homo sapiens: 60 °C (60 min, loss of 10% transacetylase activity, acetylhydrolase activity is completely stable) [Tsoukatos 2001]
Oxidation stability in Homo sapiens: enzyme activities are decreased upon oxidation of LDL with Cu2+ [Tsoukatos 2001]
Natural substrates and products in Bos taurus: ATP regulates the activity of the enzyme by reversible activation and inactivation via the phosphorylation and dephosphorylation cycle [Balestrieri 1997]
Source tissue in Bos taurus: pulmonary artery endothelial cell [Balestrieri 1997]

Enzyme: EC 2.3.1.149: Platelet-activating factor acetyltransferase.
Class: Platelet-activating factor acetyltransferase
Protein in Homo sapiens: studied in [Lee 1992, Tsoukatos 2001, Tsoukatos 2008, Gavriil 2019]
Names used in Homo sapiens: platelet-activating factor transacetylase [Tsoukatos 2001]; PAF-AH (enzyme inactivates PAF bioactivity and possesses both acetylhydrolase and transacetylase activities) [Tsoukatos 2008]; PAF-AH [Gavriil 2019]; platelet-activating factor-acetylhydrolase [Gavriil 2019]; plateletactivating factor-specific acetylhydrolase [Gavriil 2019]
Protein in Bos taurus: calf [Balestrieri 1997]

References:
[Lee 1992] Lee, T.C.; Uemura, Y.; Snyder, F. A novel CoA-independent transacetylase produces the ethanolamine plasmalogen and acetyl analogs of platelet-activating factor (PAF) with PAF as the actetate donor in HL-60 cells (1992), J. Biol. Chem., 267, 19992-20001.
[Balestrieri 1997] Balestrieri, M.L.; Servillo, L.; Lee, T. The role of platelet-activating factor-dependent transacetylase in the biosynthesis of 1-acyl-2-acetyl-sn-glycero-3-phosphocholine by stimulated endothelial cells (1997), J. Biol. Chem., 272, 17431-17437.
[Tsoukatos 2001] Tsoukatos, D.C.; Liapikos, T.A.; Tselepis, A.D.; Chapman, M.J.; Ninio, E. Platelet-activating factor acetylhydrolase and transacetylase activities in human plasma low-density lipoprotein (2001), Biochem. J., 357, 457-464.
[Tsoukatos 2008] Tsoukatos, D.C.; Brocheriou, I.; Moussis, V.; Panopoulou, C.P.; Christofidou, E.D.; Koussissis, S.; Sismanidis, S.; Ninio, E.; Siminelakis, S. Platelet-activating factor acetylhydrolase and transacetylase activities in human aorta and mammary artery (2008), J. Lipid Res., 49, 2240-2249.
[Gavriil 2019] Gavriil, L.; Detopoulou, M.; Petsini, F.; Antonopoulou, S.; Fragopoulou, E. Consumption of plant extract supplement reduces platelet activating factor-induced platelet aggregation and increases platelet activating factor catabolism a randomised, double-blind and placebo-controlled trial (2019), Br. J. Nutr., 121, 982-991 .